Organism: Pseudomonas aeruginosa PAO1
Source: PAMDB

## Proteins
Enoyl-[acyl-carrier-protein] reductase [NADH] (fabI, PA1806)

## Metabolites
NAD+; NADH; H+

Pathway: triclosan resistance (PWY-7096)